A KEGG ortholog group

Pathways
* Cytokine-cytokine receptor interaction (map04060)
* Viral protein interaction with cytokine and cytokine receptor (map04061)
* JAK-STAT signaling pathway (map04630)
* Toxoplasmosis (map05145)
* Tuberculosis (map05152)
* Human cytomegalovirus infection (map05163)

Diseases
* Crohn disease (H00286)
* Hepatitis B (H00412)
* Inflammatory bowel disease (IBD) (H01227)

Functional classification
* KEGG Orthology (KO) > Brite Hierarchies > Protein families: signaling and cellular processes > Cytokine receptors
* KEGG Orthology (KO) > Brite Hierarchies > Protein families: signaling and cellular processes > CD molecules
* Cytokine receptors > Interleukin receptor families > IL10/28 receptor family
* CD molecules > Proteins

This ortholog is interleukin 10 receptor beta.
KEGG ortholog K05135
Symbol: IL10RB, CD210B

Genes in model organisms
* Homo sapiens (human): IL10RB
* Mus musculus (house mouse): Il10rb
* Rattus norvegicus (rat): Il10rb
* Danio rerio (zebrafish): crfb4

Cross-references
* GO: 0004920

References
* Lutfalla G et al. A new member of the cytokine receptor gene family maps on chromosome 21 at less than 35 kb from IFNAR. Genomics 16:366-73 (1993) PMID:8314576
* Donnelly RP et al. The expanded family of class II cytokines that share the IL-10 receptor-2 (IL-10R2) chain. J Leukoc Biol 76:314-21 (2004) doi:10.1189/jlb.0204117
